Enzyme: phosphoribosylaminoimidazolesuccinocarboxamide synthase
EC 6.3.2.6
Class: Ligases > Forming carbon-nitrogen bonds > Acid-D-amino-acid ligases (peptide synthases)
Systematic name: 5-amino-1-(5-phospho-D-ribosyl)imidazole-4-carboxylate:L-aspartate ligase (ADP-forming)
Also called: phosphoribosylaminoimidazole-succinocarboxamide synthetase; PurC; SAICAR synthetase; 4-(N-succinocarboxamide)-5-aminoimidazole synthetase; 4-[(N-succinylamino)carbonyl]-5-aminoimidazole ribonucleotide synthetase; SAICARs; phosphoribosylaminoimidazolesuccinocarboxamide synthetase; 5-aminoimidazole-4-N-succinocarboxamide ribonucleotide synthetase

Reaction:
* ATP + 5-amino-1-(5-phospho-D-ribosyl)imidazole-4-carboxylate + L-aspartate = ADP + phosphate + (S)-2-[5-amino-1-(5-phospho-D-ribosyl)imidazole-4-carboxamido]succinate

Reactions in KEGG:
* ATP + 1-(5-Phospho-D-ribosyl)-5-amino-4-imidazolecarboxylate + L-Aspartate <=> ADP + Orthophosphate + 1-(5'-Phosphoribosyl)-5-amino-4-(N-succinocarboxamide)-imidazole (R04591)

Substrates:
* ATP; 5-amino-1-(5-phospho-D-ribosyl)imidazole-4-carboxylate; L-aspartate

Products:
* ADP; phosphate; (S)-2-[5-amino-1-(5-phospho-D-ribosyl)imidazole-4-carboxamido]succinate

Pathways:
* Purine metabolism (map00230)
* Metabolic pathways (map01100)
* Biosynthesis of secondary metabolites (map01110)

Comment:
* Forms part of the purine biosynthesis pathway.

Orthologs:
* fusion protein PurCD (purCD, K13713)
* phosphoribosylaminoimidazole carboxylase / phosphoribosylaminoimidazole-succinocarboxamide synthase (PAICS, K01587): human PAICS
* phosphoribosylaminoimidazole-succinocarboxamide synthase (purC, K01923): budding yeast ADE1; Arabidopsis PUR7; E. coli purC

History:
* EC 6.3.2.6 created 1961, modified 2000, modified 2006

References:
* LUKENS LN and BUCHANAN JM. Biosynthesis of the purines. XXIV. The enzymatic synthesis of 5-amino-1-ribosyl-4-imidazolecarboxylic acid 5'-phosphate from 5-amino-1-ribosylimidazole 5'-phosphate and carbon dioxide. J Biol Chem 234:1799-805 (1959) PMID:13672967
* Parker J. Identification of the purC gene product of Escherichia coli. J Bacteriol 157:712-7 (1984) PMID:6365889
* Ebbole DJ and Zalkin H. Cloning and characterization of a 12-gene cluster from Bacillus subtilis encoding nine enzymes for de novo purine nucleotide synthesis. J Biol Chem 262:8274-87 (1987) PMID:3036807
* Chen ZD et al. Cloning of a chicken liver cDNA encoding 5-aminoimidazole ribonucleotide carboxylase and 5-aminoimidazole-4-N-succinocarboxamide ribonucleotide synthetase by functional complementation of Escherichia coli pur mutants. Proc Natl Acad Sci U S A 87:3097-101 (1990) PMID:1691501
* O'Donnell AF et al. The Drosophila melanogaster ade5 gene encodes a bifunctional enzyme for two steps in the de novo purine synthesis pathway. Genetics 154:1239-53 (2000) PMID:10757766
* Nelson SW et al. Mechanism of action of Escherichia coli phosphoribosylaminoimidazolesuccinocarboxamide synthetase. Biochemistry 44:766-74 (2005) PMID:15641804
